PRKAG1: pathway-derived functional interactions
Reactome functional interaction network. Organism: Homo sapiens.

- PRKAG1 acts on [activation] MLXIPL, RHOA.
- PRKAG1 acts on [catalysis, same complex, shared input] ATG101, ATG13, RB1CC1, ULK1.
- PRKAG1 acts on [catalysis, same complex] PRKAA2.
- PRKAG1 acts on [catalysis] AMBRA1, ATG14, BECN1, DYNLL1, DYNLL2, HSPA8, LAMTOR1, LAMTOR2, LAMTOR3, LAMTOR4, LAMTOR5, MLST8, MTOR, PIK3C3, PIK3R4, PLIN2, PLIN3, PPARGC1A, RHEB, RPTOR, RRAGA, RRAGB, RRAGC, RRAGD, SLC38A9, TBC1D1, TP53, TSC1, TSC2.
- PRKAG1 is acted on by [activation, same complex, shared input] CDK4.
- PRKAG1 is acted on by [activation] LEPR, NPY4R2.
- PRKAG1 is acted on by [catalysis] CAB39, CAB39L, CAMKK2, PPM1A, STK11, STRADA, STRADB.
- PRKAG1 is functionally linked, without direction, to [catalysis, inhibition] MAPT.
- PRKAG1 is functionally linked, without direction, to [same complex, same reaction] MAPK3.
- PRKAG1 is functionally linked, without direction, to [same complex, shared input] AKAP13, AKAP8, H3-3A, PKN1, PPP1CA, PRKCE, SESN1, SESN2.
- PRKAG1 is functionally linked, without direction, to [same complex] PRKAA1, PRKAB1, PRKAB2, PRKAG2, PRKAR2A, PRKAR2B.
- PRKAG1 is functionally linked, without direction, to [same reaction] CALM3.